Organism: Mus musculus
Source: UbiBrowser, known E3 ligase substrates

Substrates (1):
- Xpc (xeroderma pigmentosum, complementation group C): PMID 22199232

E3 family: DWD
E3 ubiquitin ligase: Ddb2 (damage specific DNA binding protein 2)
